FapF (fapF, PA1951)

Organism: Pseudomonas aeruginosa PAO1
Location: Outer Membrane
General function: single-species biofilm formation, amyloid fibril formation

Gene Ontology
Process: single-species biofilm formation; amyloid fibril formation